Foxc2 (MGI:MGI:1347481)
Organism: Mus musculus
Type: Gene Ontology causal activity model

Annotated activities:
- Foxc2 has DNA binding [PMID 8325367]
- Foxc2 has DNA-binding transcription factor activity, RNA polymerase II-specific; input Dll4 [PMID 16678147]
- Foxc2 acts causally upstream of or within regulation of organ growth [PMID 16839542]
- Foxc2 acts causally upstream of or within blood vessel development (occurs in heart) [PMID 16678147]
- Foxc2 acts causally upstream of or within collagen fibril organization [PMID 10767326]
- Foxc2 acts causally upstream of or within heart development (results in development of heart) [PMID 16839542]
- Foxc2 acts causally upstream of or within vascular endothelial growth factor receptor signaling pathway (occurs in blood vessel endothelial cell; occurs in heart) [PMID 16678147]
- Foxc2 acts causally upstream of or within podocyte differentiation (occurs in glomerular tuft; results in acquisition of features of podocyte) [PMID 16498405]
- Foxc2 acts causally upstream of or within vascular endothelial growth factor receptor signaling pathway (occurs in endothelial cell; occurs in heart) [PMID 16678147]
- Foxc2 acts causally upstream of or within vascular endothelial growth factor receptor signaling pathway (occurs in blood vessel endothelial cell; occurs in neural tube) [PMID 16678147]
- Foxc2 acts causally upstream of or within ureteric bud development [PMID 10704385]
- Foxc2 acts causally upstream of or within neural crest cell development (occurs in 3rd branchial arch; results in development of migratory neural crest cell) [PMID 16839542]
- Foxc2 acts causally upstream of or within ossification [PMID 9106663]
- Foxc2 acts causally upstream of or within blood vessel diameter maintenance [PMID 16678147]
- Foxc2 acts causally upstream of or within embryonic viscerocranium morphogenesis [PMID 9409679]
- Foxc2 acts causally upstream of or within embryonic cranial skeleton morphogenesis [PMID 9106663]
- Foxc2 acts causally upstream of or within positive regulation of transcription by RNA polymerase II (input Dll4) [PMID 16678147]
- Foxc2 acts causally upstream of or within heart development (results in development of heart atrium) [PMID 15664398]
- Foxc2 acts causally upstream of or within lymph vessel development (results in development of heart) [PMID 16678147]
- Foxc2 acts causally upstream of or within metanephros development (results in development of mature renal corpuscle) [PMID 16498405]
- Foxc2 acts causally upstream of or within cell population proliferation (occurs in sclerotome) [PMID 10364424]
- Foxc2 acts causally upstream of or within cardiac muscle cell proliferation (occurs in heart) [PMID 16839542]
- Foxc2 acts causally upstream of or within camera-type eye development [PMID 10767326]
- Foxc2 acts causally upstream of or within heart morphogenesis [PMID 16839542]
- Foxc2 acts causally upstream of or within glomerular endothelium development (results in development of glomerular tuft) [PMID 16498405]
- Foxc2 acts causally upstream of or within paraxial mesodermal cell fate commitment [PMID 9106663]
- Foxc2 acts causally upstream of or within embryonic heart tube development (results in development of dorsal aorta) [PMID 16678147]
- Foxc2 acts causally upstream of or within embryonic heart tube development (results in development of cardinal vein) [PMID 16678147]
- Foxc2 acts causally upstream of or within embryonic skeletal system morphogenesis [PMID 9409679]
- Foxc2 acts causally upstream of or within neural crest cell development (occurs in 1st branchial arch; results in development of migratory neural crest cell) [PMID 16839542]
- Foxc2 acts causally upstream of or within negative regulation of apoptotic process involved in outflow tract morphogenesis [PMID 16839542]
- Foxc2 acts causally upstream of or within vascular endothelial growth factor receptor signaling pathway (occurs in embryo endoderm; occurs in blood vessel endothelial cell) [PMID 16678147]
- Foxc2 acts causally upstream of or within heart development (results in development of aortico-pulmonary spiral septum) [PMID 15664398]
- Foxc2 acts causally upstream of or within paraxial mesoderm formation [PMID 11562355]
- Foxc2 acts causally upstream of or within heart development (results in development of pericardium) [PMID 15664398]
- Foxc2 acts causally upstream of or within blood vessel remodeling [PMID 11562355]
- Foxc2 acts causally upstream of or within ventricular cardiac muscle tissue morphogenesis [PMID 16839542]
- Foxc2 acts causally upstream of or within Notch signaling pathway [PMID 11562355]
- Foxc2 acts causally upstream of or within heart development [PMID 10479458]
- Foxc2 acts causally upstream of or within skeletal system development [PMID 10364424]
- Foxc2 acts causally upstream of or within branching involved in blood vessel morphogenesis (occurs in dorsal aorta) [PMID 15664398]
- Foxc2 acts causally upstream of or within neural crest cell development (occurs in 2nd branchial arch; results in development of migratory neural crest cell) [PMID 16839542]
- Foxc2 acts causally upstream of or within artery morphogenesis [PMID 10479458]
- Foxc2 acts causally upstream of or within kidney development [PMID 10704385]
- Foxc2 acts causally upstream of or within glomerular mesangial cell development (occurs in glomerular tuft; results in development of mesangial cell) [PMID 16498405]